Organism: Escherichia coli K-12 MG1655
Source: EcoCyc 27.1

Reactions in order:
1. pyruvate + coenzyme A <=> formate + acetyl-CoA (EC 2.3.1.54)
   enzyme: pyruvate formate-lyase, encoded by pflB (b0903) + grcA (b2579); evidence: experimental, PMID 11444864
   enzyme: pyruvate formate-lyase, encoded by pflB (b0903); inhibited by phosphinate (irreversible), oxygen (irreversible), methacrylate (irreversible); Km pyruvate 2370 µM; evidence: experimental, PMID 4615902. Note: A coupled optical assay was used to measure pyruvate formate-lyase activity in the forward and reverse directions. The pH optimum in the forward direction was 7.8-8.5. Product inhibition by formate was shown to be competitive with coenzyme A as the varied substrate and non-competitive with pyruvate as the varied substrate [PMID 4615902].   Steady-state kinetic constants for the recombinant, wild-type enzyme from E. coli JM101 and several site-directed mutants have been determined. The Km value for wild-type is shown here [PMID 17341838].
   enzyme: pyruvate formate-lyase, encoded by tdcE (b3114); evidence: experimental, PMID 9484901, 9657990. Note: TdcE is shows approximately equal activity with both 2-oxobutanoate and pyruvate as substrates [PMID 9484901].
2. H+ + NADH + acetyl-CoA <=> NAD+ + coenzyme A + acetaldehyde (EC 1.2.1.10)
   enzyme: acetaldehyde dehydrogenase (acetylating), encoded by mhpF (b0351); inhibited by acetaldehyde (competitive); Km acetaldehyde 38000 µM, coenzyme A 90 µM, NAD+ 250 µM; kcat acetaldehyde 15.7 /s; evidence: computational, experimental, PMID 9098055, 23237860, 19915031, 24269999, 26384570
   enzyme: acetaldehyde dehydrogenase, encoded by adhE (b1241); activated by a thiol, 3-pyridinecarboxaldehyde adenine dinucleotide, NAD+; inhibited by AMP, ADP-D-ribose, AMP (competitive), guaiacol, benzaldehyde (competitive); Km acetaldehyde 5400 µM; evidence: experimental, PMID 6752127, 10612730, 10922373, 7033467, 17280641. Note: The data from [PMID 4301680] and [PMID 7034777] are for E. coli B using partially purified AdhE, and purified AdhE, respectively. Non-substrates included chloral, formaldehyde, benzaldehyde, and D,L-glyceraldehyde. The substrate butanal was 30-40% as active as acetaldehyde, and propanal was 60% as active [PMID 4301680].
   enzyme: acetaldehyde dehydrogenase, encoded by eutE (b2455); evidence: experimental, PMID 24269999, 26384570
3. acetaldehyde + NADH + H+ <=> ethanol + NAD+ (EC 1.1.1.1)
   enzyme: ethanol dehydrogenase, encoded by adhP (b1478); inhibited by pyrazole (noncompetitive), 4-methylpyrazole (noncompetitive); Km ethanol 700 µM, acetaldehyde 30 µM; kcat acetaldehyde 163 /s, ethanol 68 /s; evidence: experimental, PMID 10406936
   enzyme: ethanol dehydrogenase, encoded by adhE (b1241); cofactors: Fe2+; activated by NAD+, 3-pyridinecarboxaldehyde adenine dinucleotide, a thiol; inhibited by benzaldehyde (competitive), ADP-D-ribose, Zn2+, guaiacol, AMP (competitive), AMP; Km ethanol 240000 µM; evidence: experimental, PMID 6752127, 10612730, 10922373, 7033467, 12783863, 17280641. Note: The data from [PMID 4301680] and [PMID 7034777] are for E. coli B using partially purified AdhE, and purified AdhE, respectively. Non-substrates included chloral, formaldehyde, benzaldehyde, and D,L-glyceraldehyde. The substrate butanal was 30-40% as active as acetaldehyde, and propanal was 60% as active [PMID 4301680].

Genes (7): pflB, grcA, tdcE, mhpF, adhE, eutE, adhP

The pathway described above is: pyruvate fermentation to ethanol I

Identifier: PWY-5480
Synonyms: pyruvic acid fermentation to ethanol I
Pathway class: Pyruvate Fermentation to Ethanol
Part of: mixed acid fermentation
Linked pathways: pyruvate -> glycolysis I (from glucose 6-phosphate)
